Relations of Homo sapiens PPOX in KEGG, through Pathway Commons
Pathway Commons derived these pairs by rule from the database's reactions. Any PMIDs belong to those reactions, and may not test the pair.

PPOX catalyses a step that follows the step catalysed by AOC1; CAT; DDO; SUOX.
PPOX catalyses a step that precedes the step catalysed by GPX6 [PMID 8771201].